SRPX (sushi-repeat containing protein, X-linked)
Signalling relations curated in SPIKE. Organism: Homo sapiens.

Interacts with: NFKBIL1 (IP) [PMID 17353931]; PDK1 (Y2H) [PMID 16169070]; UBE2I (Y2H) [PMID 19549727]